MNXR113525: adrenodoxin:NADP+ oxidoreductase

Reaction: 2 an oxidized adrenodoxin + NADPH = H(+) + NADP(+) + 2 a reduced  adrenodoxin
Mass and charge balanced.
EC numbers: 1.18.1.2 (ferredoxin--NADP(+) reductase); 1.18.1.6 (adrenodoxin-NADP(+) reductase)

The same reaction in each source database:
- KEGG R10159 (adrenodoxin:NADP+ oxidoreductase): 2 Reduced adrenal ferredoxin + NADP+ + H+ <=> 2 Oxidized adrenal ferredoxin + NADPH
- MetaCyc RXN-13685: 2 a reduced  adrenodoxin + NADP+ + H+ <= 2 an oxidized adrenodoxin + NADPH
- SABIO-RK 15758: H+ + NADPH + 2 Oxidized adrenal ferredoxin = NADP+ + 2 Reduced adrenal ferredoxin
- ModelSEED rxn40048 (adrenodoxin:NADP+ oxidoreductase): NADP + H+ + 2 Reduced adrenodoxin = NADPH + 2 Oxidized adrenodoxin
- ModelSEED rxn47573: NADP + H+ + 2 Reduced-adrenal-ferredoxins = NADPH + 2 Oxidized-adrenal-ferredoxins
